Ortholog: Hepatitis C virus serine protease / helicase NS3
KEGG ortholog K22273
Symbol: NS3
EC: 3.4.21.98, 3.6.1.15, 5.6.2.6

Pathways:
- Viral genome structure (map03230)
- Viral replication (map03240)
- Virion - Hepatitis viruses (map03272)
- Hepatitis C (map05160)
- Viral carcinogenesis (map05203)

Networks:
- Hepatitis C virus (HCV) (nt06163)
- Hepatocellular carcinoma (nt06263)
- TLR signaling (nt06517)
- RLR signaling (nt06519)
- Apoptosis (nt06524)
- HCV NS3/4A to RIG-I-like receptor signaling pathway (N00271)
- HCV NS3/4A to TLR3-IRF3 signaling pathway (N00516)
- HCV NS3/4A to TLR3-IRF3 signaling pathway (N00517)
- HCV NS3 to p21-cell cycle G1/S (N00522)
- HCV NS3 to crosstalk between extrinsic and intrinsic apoptotic pathways (N00526)

Functional classification:
- KEGG Orthology (KO) > Brite Hierarchies > Viral protein families > Viral proteins
- Enzymes > 3. Hydrolases > 3.4  Acting on peptide bonds (peptidases) > 3.4.21  Serine endopeptidases > 3.4.21.98  hepacivirin
- Enzymes > 3. Hydrolases > 3.6  Acting on acid anhydrides > 3.6.1  In phosphorus-containing anhydrides > 3.6.1.15  nucleoside-triphosphate phosphatase
- Enzymes > 5. Isomerases > 5.6  Isomerases altering macromolecular conformation > 5.6.2  Enzymes altering nucleic acid conformation > 5.6.2.6  RNA 3'-5' helicase
- Viral proteins > +ssRNA viruses > Hepatitis C virus (Hepacivirus C)

Cross-references:
- GO: 0017111 0034458

References:
- Love RA et al. The crystal structure of hepatitis C virus NS3 proteinase reveals a trypsin-like fold and a structural zinc binding site. Cell 87:331-42 (1996) PMID:8861916
- Scheel TK and Rice CM. Understanding the hepatitis C virus life cycle paves the way for highly effective therapies. Nat Med 19:837-49 (2013) doi:10.1038/nm.3248
